RHEA:45096: acyl-CoA (9+3)-desaturase

Enzyme classification: EC 1.14.19.6, acyl-CoA (9+3)-desaturase
Equation: (9Z)-hexadecenoyl-CoA + 2 Fe(II)-[cytochrome b5] + O2 + 2 H(+) = (9Z,12Z)-hexadecadienoyl-CoA + 2 Fe(III)-[cytochrome b5] + 2 H2O
Left side:
- (9Z)-hexadecenoyl-CoA [palmitoleoyl-CoA(4−)]: CHEBI:61540; formula C37H60N7O17P3S, charge -4; SMILES CCCCCC/C=C\CCCCCCCC(=O)SCCNC(=O)CCNC(=O)[C@H](O)C(C)(C)COP(=O)([O-])OP(=O)([O-])OC[C@H]1O[C@@H](n2cnc3c(N)ncnc32)[C@H](O)[C@@H]1OP(=O)([O-])[O-]
- O2 [dioxygen]: CHEBI:15379; formula O2, charge 0; SMILES O=O
- 2 x Fe(II)-[cytochrome b5]: GENERIC:10438; reactive part Fe(2+) (CHEBI:29033)
- 2 x H(+) [hydron]: CHEBI:15378; formula H, charge 1; SMILES [H+]
Right side:
- (9Z,12Z)-hexadecadienoyl-CoA [(9Z,12Z)-hexadecadienoyl-CoA(4−)]: CHEBI:76552; formula C37H58N7O17P3S, charge -4; SMILES CCC/C=C\C/C=C\CCCCCCCC(=O)SCCNC(=O)CCNC(=O)[C@H](O)C(C)(C)COP(=O)([O-])OP(=O)([O-])OC[C@H]1O[C@@H](n2cnc3c(N)ncnc32)[C@H](O)[C@@H]1OP(=O)([O-])[O-]
- 2 x Fe(III)-[cytochrome b5]: GENERIC:10439; reactive part Fe(3+) (CHEBI:29034)
- 2 x H2O [water]: CHEBI:15377; formula H2O, charge 0; SMILES O
Reaction SMILES (left to right): CCCCCC/C=C\CCCCCCCC(=O)SCCNC(=O)CCNC(=O)[C@H](O)C(C)(C)COP(=O)([O-])OP(=O)([O-])OC[C@H]1O[C@@H](N2C=NC3=C2N=CN=C3N)[C@H](O)[C@@H]1OP(=O)([O-])[O-].[Fe+2].[Fe+2].O=O.[H+].[H+]>>CCC/C=C\C/C=C\CCCCCCCC(=O)SCCNC(=O)CCNC(=O)[C@H](O)C(C)(C)COP(=O)([O-])OP(=O)([O-])OC[C@H]1O[C@@H](N2C=NC3=C2N=CN=C3N)[C@H](O)[C@@H]1OP(=O)([O-])[O-].[Fe+3].[Fe+3].[H]O[H].[H]O[H]
Status: approved, chemically balanced.
Gene Ontology function: GO:0102985 acyl-CoA (9+3)-desaturase activity
Cross-references: MetaCyc RXN-9616; KEGG R11044
Specific form of: (9Z)-hexadecenoyl-CoA + AH2 + O2 = (9Z,12Z)-hexadecadienoyl-CoA + A + 2 H2O (RHEA:39671)

Enzymes curated in Swiss-Prot (7 proteins, 7 organisms):
- Arabidopsis thaliana (Mouse-ear cress): FAD2, Delta(12)-fatty-acid desaturase (P46313; experimental; PMID:8685264)
- Caenorhabditis elegans: fat-2, Delta(12) fatty acid desaturase fat-2 (G5EGA5; physiological direction left-to-right; experimental; PMID:10775428, PMID:22041902)
- Mortierella alpina (Oleaginous fungus) (Mortierella renispora): Delta(12) fatty acid desaturase (Q9Y8H5; experimental; PMID:10215899, PMID:10478922)
- Vernicia fordii (Tung oil tree) (Aleurites fordii): FAD2, Delta(12)-fatty-acid desaturase FAD2 (Q8GZC3; experimental; PMID:12481086)
- Acheta domesticus (House cricket): D12Des, Acyl-CoA Delta12-desaturase (B7SB91; physiological direction left-to-right; curator inference; PMID:19133076)
- Mortierella isabellina (Filamentous fungus) (Umbelopsis isabellina): Delta(12) fatty acid desaturase (P59668; by similarity)
- Tribolium castaneum (Red flour beetle): D12Des, Acyl-CoA Delta-12 desaturase (B7SB92; physiological direction left-to-right; curator inference; PMID:19133076)

Literature: PMID:15560373, PMID:10478922, PMID:10215899, PMID:8685264, PMID:19133076, PMID:9829122, PMID:12481086, PMID:2118597, PMID:8900454, PMID:2248971
